Kinetic measurements of one enzymatic reaction
Arabidopsis thaliana: cytokinin 7-beta-glucosyltransferase (EC 2.4.1.118), UGT76C1 (Q9FI99). Source: N-glucosylation of cytokinins by glycosyltransferases of Arabidopsis thaliana (PMID 15342621).
  forward direction; activated by 1,4-Dithiothreitol; recombinant; pH 7, 30 °C; concentration(6-Benzylaminopurine) 0 to 0.0005 M, concentration(1,4-Dithiothreitol) 0.001 M, concentration(UDPglucose) 0.0025 M, kcat/Km(6-Benzylaminopurine) 1.464e+04 ± 310 M^-1 s^-1, Vmax 1.593e-05 ± 6.1e-07 katal g^-1, Km(6-Benzylaminopurine) 9e-05 ± 0 M, concentration(unknown compound) 0.005 mg/ml
Arabidopsis thaliana: cytokinin 7-beta-glucosyltransferase (EC 2.4.1.118), UGT76C2 (Q9FIA0). Source: N-glucosylation of cytokinins by glycosyltransferases of Arabidopsis thaliana (PMID 15342621).
  forward direction; activated by 1,4-Dithiothreitol; recombinant; pH 7, 30 °C; kcat/Km(6-Benzylaminopurine) 1.5e+04 ± 1780 M^-1 s^-1, Km(6-Benzylaminopurine) 4e-05 ± 0 M, concentration(unknown compound) 0.005 mg/ml, Vmax 7.9e-06 ± 9.4e-07 katal g^-1, concentration(UDPglucose) 0.0025 M, concentration(1,4-Dithiothreitol) 0.001 M, concentration(6-Benzylaminopurine) 0 to 0.0005 M

Reaction: UDPglucose + 6-Benzylaminopurine <-> UDP + N6-Benzyladenine-7-beta-D-glucoside (SABIO-RK)